Engineered biosynthetic pathways for the phenylacetyl-HSL analogs in E
Production of phenylacetyl-homoserine lactone analogs by artificial biosynthetic pathway in Escherichia coli. Sun-Young Kang, et al. Microb Cell Fact. 2015;14:191. PMC4659178, F1

Engineered biosynthetic pathways for the phenylacetyl-HSL analogs in E. coli. The acyl-HSL synthase RpaI from Rhodopseudomonas palustris catalyzes the conversion of phenolic acid coenzyme A to phenylacetyl-HSL. The phenolic acid substrate is achieved through the conversion of l-tyrosine to p-coumaric acid by a tyrosine ammonia lyase (TAL) from Saccharothrix espanaensis, hydroxylation of p-coumaric acid to caffeic acid by Sam5 from S. espanaensis, and O-methylation of caffeic acid to ferulic acid by O-methyltransferase (COM) from Arabidopsis thaliana. A 4-coumarate-CoA ligase from Nicotiana tabacum (4CL2nt) generates the CoA-ester of the phenolic acid substrates, allowing lactone formation catalyzed by RpaI

Text mining of the figure suggests these Homo sapiens genes: RPA1
